Cytosol
Organism: Homo sapiens
Source: Wang, location

Members (288):
- ABL1, ACTN3, ADCY1, ADCY2, ADD1, AKAP5, AKAP9, AKT1, AMPH, ANAPC1, ANK1, ANP32A, AOC1, AP1B1, APAF1, ARHGAP1, ARHGAP32, ARHGEF1, ARHGEF12, ARHGEF2, ARHGEF7, ARPC1B, ARRB1, AXIN1, BAG2, BCAR1, BID, BIK, BIRC2, BIRC3, BIRC5, BIRC6, BRAF, CABIN1, CABP1, CACNG7, CALM1, CALM2, CALM3, CAMK1, CAMK2A, CAMK4, CAMKK2, CAPN1, CAPZB, CARD14, CASP3, CASP6, CASP7, CASP8
- CASP9, CAV1, CBLB, CD38, CDC42, CDK5, CERK, CFL1, CFLAR, CIT, CLIP1, CNKSR1, CRIPT, CRK, CSK, CSNK1G1, CTNNA1, CTNNB1, CTTN, CYTH2, DAPK1, DFFA, DGUOK, DLG1, DLG2, DLG3, DLG4, DLGAP1, DLK1, DNAJC5, DOK1, DPYSL2, DUSP1, DUSP10, DYNLL1, DYRK1A, EIF2AK3, EPB41, EPHA4, ERBIN, EZR, F2R, FADD, FER, FKBP1A, FLNA, FRAT2, FYN, GAB1, GABARAPL3
- GAP43, GCC1, GDI1, GIT1, GNA11, GNA12, GNA13, GNAI3, GNAO1, GNAQ, GNAS, GNAZ, GNB2, GRB10, GRB2, GRK2, GSK3A, GSN, GUCY1B1, GZMB, HCK, HOMER2, HPCA, IGF1R, ILK, IP6K2, IQGAP1, IRS1, IRS2, JAK2, KHDRBS2, KLC1, LAMTOR3, LCK, LIMK1, LYN, MAP1A, MAP1B, MAP2, MAP2K4, MAP2K7, MAP3K1, MAP3K10, MAP3K14, MAP3K2, MAP3K3, MAP3K4, MAP4K1, MAP4K3, MAPK1
- MAPK14, MAPK8IP1, MAPKAPK2, MAPT, MARCKS, MBP, MINK1, MTOR, MUSK, MYLK, MYO18A, MYRIP, NAIP, NCAPH, NCK1, NCS1, NEFH, NEFM, NF1, NF2, NFKBIA, NFKBIB, NHERF1, NOS1, NRAS, OPRM1, PAK1, PARP1, PCLO, PDE1A, PDE1B, PDE1C, PDE2A, PDE3A, PDE3B, PDE4A, PDE4B, PDE4C, PDE4D, PDE5A, PDPK1, PICK1, PIK3CA, PIP4K2A, PKIA, PKN1, PLAA, PLCB1, PLCG1, PLD2
- PPM1A, PPM1F, PPP1CC, PPP1R12B, PPP1R14A, PPP1R1A, PPP1R1B, PPP1R9A, PPP2R5C, PPP3R1, PPP5C, PRKACA, PRKCA, PRKCE, PRKD1, PRKG2, PRMT1, PROK2, PROKR1, PSD3, PTK2, PTK2B, PTPN1, PTPN11, PTPN5, PTPRA, PXN, RAC1, RACK1, RAF1, RALA, RALBP1, RALGDS, RAP1A, RAP1GAP, RAP2A, RAPGEF1, RAPGEF2, RAPGEF3, RAPGEF4, RASA4, RASGRF1, RASGRP3, RDX, REPS1, RGS19, RGS2, RGS4, RHEB, RIN1
- RIT2, ROCK2, RPS6KA1, RPS6KA5, RPS6KB1, SDCBP, SERPINB2, SH2B2, SH3KBP1, SHANK1, SHC1, SIAH2, SIPA1, SIVA1, SNTA1, SOS1, SPRY1, SPTBN2, SRC, SRI, STK24, SYK, SYNGAP1, TIAM1, TLN1, TSC2, TUBA1A, TUBA1B, VASP, VAV2, VCL, VRK1, VSNL1, WASF1, XIAP, YES1, YWHAH, ZAP70